Taurochenodeoxycholic Acid
Rattus, Comparative Toxicogenomics Database, MeSH D013655

Interactions in context:
- ABCB11 protein affects the transport of Taurochenodeoxycholic Acid (PMID 15297262)
- SLC10A1 protein affects the transport of Taurochenodeoxycholic Acid (PMID 15297262)
